Organism: Pseudomonas aeruginosa PAO1
Location: Cytoplasmic
General function: phosphorelay signal transduction system, regulation of transcription, DNA-templated
Specific function: DNA binding

## Gene Ontology
Function: DNA binding
Process: phosphorelay signal transduction system; regulation of transcription, DNA-templated

Protein: probable two-component response regulator DmsR (PA4983); also called dmsR